# conserved hypothetical protein (PA5130); also called yibN

Organism: Pseudomonas aeruginosa PAO1
Location: Outer Membrane Vesicle